A compound

[Properties]
* Formula: C6H14NO8P
* Exact mass: 259.0457
* Mol weight: 259.15

[Reactions]
* ATP + Kanosamine <=> ADP + this compound (R06588, EC 2.7.1.179)
* this compound <=> Aminofructose 6-phosphate (R06589, EC 5.3.1.-)
* this compound + H2O <=> Kanosamine + Orthophosphate (R10547, EC 3.1.3.92)
* this compound + 2-Oxoglutarate <=> 3-Dehydro-D-glucose 6-phosphate + L-Glutamate (R10698, EC 2.6.1.104)

[Pathways]
* Biosynthesis of various antibiotics (map00998)
* Biosynthesis of ansamycins (map01051)
* Metabolic pathways (map01100)
* Biosynthesis of secondary metabolites (map01110)

[Modules]
* Kanosamine biosynthesis, glucose-6P => kanosamine (M00877)

Name of this compound: Kanosamine 6-phosphate
KEGG compound C12213
Also called: D-Kanosamine 6-phosphate

[Cross-references]
* PubChem: 14358
* ChEBI: 31748
* NIKKAJI: J1.749.266G
